Organism: Salvia rosmarinus (Rosemary) (Rosmarinus officinalis)

Member: Ferruginol synthase 1, gene CYP76AH22, UniProt A0A0C5Q4Y6, EC 1.14.14.175, 1.14.14.-, 1.14.14.60
  abieta-8,11,13-triene + reduced [NADPH--hemoprotein reductase] + O2 => ferruginol + oxidized [NADPH--hemoprotein reductase] + H2O + H(+) [RHEA:48080] PMID:26020634, PMID:27703160
  ferruginol + reduced [NADPH--hemoprotein reductase] + O2 => 11-hydroxyferruginol + oxidized [NADPH--hemoprotein reductase] + H2O + H(+) [RHEA:55428] PMID:27703160
  miltiradiene + 2 reduced [NADPH--hemoprotein reductase] + 2 O2 => 11-oxomiltiradiene + 2 oxidized [NADPH--hemoprotein reductase] + 3 H2O + 2 H(+) [RHEA:66796]
  Cofactors: heme
  Location: Membrane; Single-pass membrane protein
  Evidence for the pathway: curator inference (PMID:30468448)
Member: Carnosic acid synthase, gene CYP76AK7, UniProt A0A1D8QMD2, EC 1.14.14.61, 1.14.14.-
  11-hydroxyferruginol + 3 reduced [NADPH--hemoprotein reductase] + 3 O2 => carnosate + 3 oxidized [NADPH--hemoprotein reductase] + 4 H2O + 4 H(+) [RHEA:55432]
  miltiradiene + 2 reduced [NADPH--hemoprotein reductase] + 2 O2 => miltiradien-20-al + 2 oxidized [NADPH--hemoprotein reductase] + 3 H2O + 2 H(+) [RHEA:66800] PMID:27703160
  ferruginol + 3 reduced [NADPH--hemoprotein reductase] + 3 O2 => pisiferate + 3 oxidized [NADPH--hemoprotein reductase] + 4 H2O + 4 H(+) [RHEA:66804]
  Cofactors: heme
  Location: Membrane; Single-pass membrane protein
  Function: Monooxygenase involved in the biosynthesis of carnosate, a potent antioxidant labdane-related diterpene natural product (By similarity). Catalyzes the oxidation of 11-hydroxyferruginol to produce carnosate (By similarity). Mediates the conversion of miltiradien into miltiradien-20-al (PubMed:27703160). Also involved in the production of pisiferic acid and derivative products from ferruginol (By similarity).
  Evidence for the pathway: curator inference (PMID:30468448)
Member: Carnosic acid synthase, gene CYP76AK8, UniProt A0A1D8QMG4, EC 1.14.14.61, 1.14.14.-
  11-hydroxyferruginol + 3 reduced [NADPH--hemoprotein reductase] + 3 O2 => carnosate + 3 oxidized [NADPH--hemoprotein reductase] + 4 H2O + 4 H(+) [RHEA:55432] PMID:26976595
  miltiradiene + 2 reduced [NADPH--hemoprotein reductase] + 2 O2 => miltiradien-20-al + 2 oxidized [NADPH--hemoprotein reductase] + 3 H2O + 2 H(+) [RHEA:66800] PMID:27703160
  ferruginol + 3 reduced [NADPH--hemoprotein reductase] + 3 O2 => pisiferate + 3 oxidized [NADPH--hemoprotein reductase] + 4 H2O + 4 H(+) [RHEA:66804] PMID:27703160
  Cofactors: heme
  Location: Membrane; Single-pass membrane protein
  Function: Monooxygenase involved in the biosynthesis of carnosate, a potent antioxidant labdane-related diterpene natural products (PubMed:26976595). Catalyzes the oxidation of 11-hydroxyferruginol to produce carnosate (PubMed:26976595). Mediates the conversion of miltiradien into miltiradien-20-al (PubMed:27703160). Also involved in the production of pisiferic acid and derivative products from ferruginol (PubMed:27703160).
  Evidence for the pathway: curator inference (PMID:30468448)

Pathway: terpenoid biosynthesis (secondary metabolite biosynthesis) in Salvia rosmarinus (Rosemary) (Rosmarinus officinalis).
